geraniol and geranial biosynthesis

Source: MetaCyc pathway diagram

Processes:
1. geranyl diphosphate + H2O => diphosphate + geraniol
   catalysed by: C-geraniol synthase; P-geraniol synthase; geraniol synthase; GES (needs or is activated by Mn2+); terpene synthase 1
2. NADP+ + geraniol => geranial + NADPH + H+
   catalysed by: geraniol dehydrogenase (needs or is activated by NADP+) (inhibited by Zn2+); CAD1
3. geranial => neral

Identifier: PWY-5829
